Caption: LpxC catalyzes the first committed step in Lipid A biosynthesis from UDP-GlcNAc. Lipid A then undergoes a series of modifications that include the addition of 3-deoxy-D-manno-octulosonic acid (Kdo) and heptose residues which together are components of the LPS core oligosaccharide. LPS biosynthesis is completed by the addition of the O-antigen to the core oligosaccharide. Heptose sugars are added from the precursor ADP-L-glycero-D-manno-heptose which is synthesized through a pathway that includes the bifunctional enzyme RfaE. Defects in the biosynthesis of the precursor or its incorporation into LPS result in the deep-rough phenotype.32
Paper: Identifying Modulators of the Post-Antibiotic Effect. Alexa L. Gilberti, et al. ACS Infect Dis. 2025 Sep 12;11(9). PMC12710748, F3
Pathway figure: LpxC and RfaE in the biosynthesis of lipopolysaccharide (LPS)
